Fetal ovary
Organism: Homo sapiens
Source: UniProt tissue, tissue

Members (7):
ESRG, FIGLA, HHAT, IGF2BP2, IL1RAPL2, MAMLD1, MSH5